Ammonia
Homo sapiens, Comparative Toxicogenomics Database, MeSH D000641

Ammonia results in decreased expression of mRNA:
- AQP4, GFAP (PMID 20217200)

Ammonia results in increased expression of mRNA:
- HMOX1, NOS2 (PMID 20217200)

Ammonia results in increased expression of protein:
- GAMT (PMID 20227315)

Ammonia results in decreased activity of protein:
- GATM (PMID 20227315)

Ammonia affects the expression of protein:
- SLC6A8 (PMID 20227315)

Interactions in context:
- [Ammonium Chloride results in increased abundance of Ammonia] which results in increased expression of ACTA2 protein (PMID 38703806)
- arsenite promotes the reaction [[Ammonium Chloride results in increased abundance of Ammonia] which results in increased expression of ACTA2 protein] (PMID 38703806)
- AOC3 protein results in increased chemical synthesis of Ammonia (PMID 16081681)
- IL1B protein inhibits the reaction [Ammonia results in decreased expression of AQP4 mRNA] (PMID 20217200)
- [Ammonium Chloride results in increased abundance of Ammonia] which results in increased expression of COL1A1 protein (PMID 38703806)
- arsenite promotes the reaction [[Ammonium Chloride results in increased abundance of Ammonia] which results in increased expression of COL1A1 protein] (PMID 38703806)
- [Ammonium Chloride results in increased abundance of Ammonia] which results in increased expression of COL3A1 protein (PMID 38703806)
- arsenite promotes the reaction [[Ammonium Chloride results in increased abundance of Ammonia] which results in increased expression of COL3A1 protein] (PMID 38703806)
- [Ammonium Chloride results in increased abundance of Ammonia] which results in increased expression of CPS1 protein (PMID 38703806)
- arsenite promotes the reaction [[Ammonium Chloride results in increased abundance of Ammonia] which results in increased expression of CPS1 protein] (PMID 38703806)
- IL1B protein promotes the reaction [Ammonia results in decreased expression of GFAP mRNA] (PMID 20217200)
- GLUL affects the susceptibility to Ammonia (PMID 19073408)
- GLUL protein affects the metabolism of Ammonia (PMID 19073408)
- IL1B protein promotes the reaction [Ammonia results in increased expression of HMOX1 mRNA] (PMID 20217200)
- IL1B protein promotes the reaction [Ammonia results in increased expression of NOS2 mRNA] (PMID 20217200)
- RHCG protein affects the metabolism of Ammonia (PMID 16928804)
- RHCG protein affects the secretion of Ammonia (PMID 16928804)
- [Ammonium Chloride results in increased abundance of Ammonia] which results in increased expression of VIM protein (PMID 38703806)
- arsenite promotes the reaction [[Ammonium Chloride results in increased abundance of Ammonia] which results in increased expression of VIM protein] (PMID 38703806)

Effects on cell and tissue processes:
- [arsenite affects ammonium homeostasis] which results in increased abundance of Ammonia, in Fetus, Lung, Cell Line, Extracellular Fluid (PMID 38703806)
- [CPS1 protein affects ammonium homeostasis] which results in increased abundance of Ammonia, in Fetus, Lung, Cell Line, Extracellular Fluid (PMID 38703806)
- Ammonia results in decreased cell population proliferation, in Neurons, Cell Line, Tumor (PMID 26003724)
- [Ammonium Chloride results in increased abundance of Ammonia] which results in increased myofibroblast contraction, in Fetus, Lung, Cell Line (PMID 38703806)
- arsenite promotes the reaction [[Ammonium Chloride results in increased abundance of Ammonia] which results in increased myofibroblast contraction], in Fetus, Lung, Cell Line (PMID 38703806)
- Ammonia results in increased reactive oxygen species metabolic process, in Neurons, Cell Line, Tumor (PMID 26003724)
